NADH-quinone oxidoreductase subunit J (nuoJ, b2280, UniProt P0AFE0); also called NADH dehydrogenase I subunit J, NDH-1 subunit J, NUO10

Organism: Escherichia coli K-12 MG1655
EC: 7.1.1.-
Location: Cell inner membrane; Multi-pass membrane protein
General function: Involved in NADH dehydrogenase (ubiquinone) activity
Specific function: NDH-1 shuttles electrons from NADH, via FMN and iron- sulfur (Fe-S) centers, to quinones in the respiratory chain. The immediate electron acceptor for the enzyme in this species is believed to be ubiquinone. Couples the redox reaction to proton translocation (for every two electrons transferred, four hydrogen ions are translocated across the cytoplasmic membrane), and thus conserves the redox energy in a proton gradient

Reactions
Ubiquinol-8 + Acceptor <=> Ubiquinone-1 + Reduced acceptor
a menaquinone + 4 Hydrogen ion + NADH => a menaquinol + NAD
4 Hydrogen ion + Menaquinone 8 + NADH => Menaquinol 8 + NAD + 3 Hydrogen ion
NADH + Ubiquinone-1 <=> NAD + Ubiquinol-8

Metabolites
2-Demethylmenaquinol 8; 2-Demethylmenaquinone 8; Hydrogen ion; Hydroquinone; Menaquinol 8; NAD; NADH; Quinone; Ubiquinol-1; Ubiquinol-8; Ubiquinone-1; Ubiquinone-8

Gene Ontology
Function: catalytic activity; NADH dehydrogenase (quinone) activity; NADH dehydrogenase (ubiquinone) activity; NADH dehydrogenase activity; oxidoreductase activity; oxidoreductase activity, acting on NADH or NADPH
Process: metabolic process; oxidation reduction

References
PMID 9278503, PMID 15919996, PMID 16738553, PMID 7690854, PMID 9205837